sulfluramid
Rattus norvegicus, Comparative Toxicogenomics Database, MeSH C063732

Sulfluramid binds to protein:
- Pparg (PMID 35752307)
